DOK5: pathway-derived functional interactions
Reactome functional interaction network. Organism: Homo sapiens.

DOK5 is functionally linked, without direction, to [same complex, shared input] ARTN, GDNF, GFRA1, GFRA2, GFRA3, GFRA4, NRTN, PSPN, RET.